1,2-bis(2,4,6-tribromophenoxy)ethane
Oncorhynchus mykiss, Comparative Toxicogenomics Database, MeSH C081014

1,2-bis(2,4,6-tribromophenoxy)ethane results in decreased expression of mRNA:
- APOA4, APOA-I-1, APOA-I-2, CFH, FABP, SERPINA1 (PMID 28249227)

1,2-bis(2,4,6-tribromophenoxy)ethane results in increased expression of mRNA:
- ACTB, FLNA, LYZ, TXNIP, ZAN (PMID 28249227)
